Biosynthesis of methylenomycin A, methylenomycin C, premethylenomycin C lactone in Streptomyces coelicolor A3(2)

Organism: Streptomyces coelicolor A3(2) (NCBI taxon 100226)
Biosynthetic class: other
Locus: AL589148.1, positions 231676-251017. Evidence linking the locus to the compound: Knock-out studies [doi:10.1021/jacs.5c12501]
Annotation: completeness unknown, quality questionable.

Compounds
methylenomycin A: C9H10O4, 182.0579 Da; SMILES C[C@@]12O[C@]1(C)C(=O)C(=C)[C@H]2C(O)=O; bioactivity: antibacterial, antifungal; database ids npatlas:NPA013552
methylenomycin C: C9H10O3; bioactivity: Antibiotic (antibacterial); structure evidence: Mass spectrometry [doi:10.1021/jacs.5c12501]
premethylenomycin C lactone: C9H10O3, 166.1760 Da; SMILES O=C1[C@@]2([C@](C(C)=C1C)(C(=O)OC2)[H])[H]; bioactivity: Antibiotic (antibacterial); structure evidence: Mass spectrometry [doi:10.1021/jacs.5c12501]

Genes, in cluster order
mmyF (CAC36752.1; 174 aa, - strand): flavin reductase, partner to monooxygenase. predicted role: biosynthetic, additional
mmyY (CAC36753.1; 153 aa, - strand): hypothetical protein, MmyY
mmyB (CAC36754.1; 313 aa, + strand): putative DNA-binding protein, MmyB
mmyQ (CAC36755.1; 217 aa, + strand): hypothetical protein, MmyQ. predicted role: biosynthetic, additional; domains 2-Hacid_dh_C
mmyE (CAC36756.1; 387 aa, + strand): flavin-dependent enoyl reductase. predicted role: biosynthetic, additional
mmyD (CAC36757.1; 339 aa, + strand): butenolide synthase. predicted role: biosynthetic; domains AvrD
mmyX (CAC36758.1; 234 aa, + strand): putative ATP/GTP-binding protein, MmyX
mmyC (CAC36759.1; 332 aa, + strand): putative acyl carrier protein synthase, MmyC. predicted role: biosynthetic, additional; domains fabH
mmyA (CAC36760.1; 82 aa, + strand): putative acyl carrier protein, MmyA. predicted role: biosynthetic, additional; domain order PP-binding
mmyP (CAC36761.1; 232 aa, + strand): hypothetical protein, MmyP
mmyK (CAC36762.1; 206 aa, + strand): putative ATP/GTP-binding protein, MmyK
mmr (CAC36763.1; 475 aa, - strand): methylenomycin A resistance protein, Mmr. predicted role: transport
mmyJ (CAC36764.1; 111 aa, + strand): hypothetical protein, MmyJ
mmyG (CAC36765.1; 393 aa, - strand): putative oxidoreductase, MmyG. predicted role: biosynthetic, additional
mmyO (CAC36766.1; 373 aa, - strand): flavin-dependent monooxygenase. predicted role: biosynthetic; domains mmyO
mmyT (CAC36767.1; 269 aa, - strand): putative thioesterase, MmyT. predicted role: biosynthetic, additional; domain order Thioesterase
mmfR (CAC36768.1; 214 aa, - strand): putative 2-Alkyl-4-hydroxymethylfuran-3-carboxylic acid-dependent transcriptional regulator (TetR-family), MmfR. predicted role: regulatory
mmfL (CAC36769.1; 353 aa, + strand): 2-Alkyl-4-hydroxymethylfuran-3-carboxylic acid biosynthesis protein, MmfL. predicted role: biosynthetic; domains AfsA
mmfH (CAC36770.1; 400 aa, + strand): putative oxidoreductase involved in 2-Alkyl-4-hydroxymethylfuran-3-carboxylic acid biosynthesis, MmfH. predicted role: biosynthetic, additional; domains Acyl-CoA_dh_1
mmfP (CAC36771.1; 265 aa, + strand): putative phosphatase involved in 2-Alkyl-4-hydroxymethylfuran-3-carboxylic acid biosynthesis, MmfP
mmyR (CAC36772.1; 203 aa, + strand): putative 2-Alkyl-4-hydroxymethylfuran-3-carboxylic acid-dependent transcriptional regulator (TetR-family), MmyR. predicted role: regulatory

Enzyme order: mmyA->mmyC->mmyA->mmyD->mmyG+mmyK+mmyQ+mmyX+mmyY->mmyT->mmyE->mmyF+mmyO => Methylenomycin A (C[C@]12[C@@H](C(=C)C(=O)[C@]1(O2)C)C(=O)O) [doi:10.1021/jacs.5c12501]
Enzyme order:  mmyA->mmyC->mmyA->mmyD->mmyG+mmyK+mmyQ+mmyX+mmyY->mmyT->mmyE => Methylenomycin C [doi:10.1021/jacs.5c12501]
Enzyme order:  mmyA->mmyC->mmyA->mmyD->mmyG+mmyK+mmyQ+mmyX+mmyY => Premethylenomycin C lactone (O=C1[C@@]2([C@](C(C)=C1C)(C(=O)OC2)[H])[H]) (makes a precursor) [doi:10.1021/jacs.5c12501]
Enzyme order:  mmyA->mmyC->mmyA->mmyD->mmyG+mmyK+mmyQ+mmyX+mmyY->mmyT => Premethylenomycin C (makes a precursor) [doi:10.1021/jacs.5c12501]

References: doi:10.1021/jacs.5c12501